Reactions and enzymes of one metabolic pathway
1. iota-carrageenan + H2O = iota-neocarratetraose sulfate + iota-neocarrahexaose sulfate
   enzyme: iota-carrageenase (EC 3.2.1.157)
   note: natural substrates
   ids: MetaCyc 3.2.1.157-RXN; BRENDA BS379957
Gene names in square brackets are Swiss-Prot proteins with that EC number.

Pathway: iota-carrageenan degradation (MetaCyc pathway; reactions matched in BKMS-react)